Relations of Homo sapiens PRDM2 in Comparative Toxicogenomics Database, through Pathway Commons
This database curates links between chemicals and genes. Its gene-to-gene pairs are inferred by rule, often only because both genes are linked to the same chemical, so the cited papers may not show a direct effect.

PRDM2 has its expression controlled by INS [PMID 28628672]; NOG [PMID 27188386].
PRDM2 is affected by 17beta-hydroxy-17-methylestra-4,9,11-trien-3-one [PMID 28751236]; 2,2',4,4'-Tetrabromodiphenyl ether [PMID 19095052]; 2,3,7,8-tetrachlorodibenzodioxine [PMID 19684285, 34747641]; 3-isobutyl-1-methyl-7H-xanthine [PMID 28628672]; 4,4'-sulfonyldiphenol [PMID 29389661, 31601247]; 5-aza-2'-deoxycytidine [PMID 17103461]; Arsenic [PMID 21291286]; CGP 52608 [PMID 28238834]; FR900359 [PMID 37730182]; Resveratrol [PMID 12569576]; Selenium [PMID 19244175]; Vitamin E [PMID 19244175]; acrolein [PMID 32699268, 32845096]; aflatoxin B1 [PMID 27153756]; all-trans-retinoic acid [PMID 15498508]; alpha-pinene [PMID 32699268]; amiodarone [PMID 19774075]; benzo[a]pyrene [PMID 27901495]; bisphenol A [PMID 25181051, 28628672, 28751236, 28765096, 29389661]; bortezomib [PMID 20977926]; cadmium atom [PMID 35301059]; caffeine [PMID 35688186]; cobalt dichloride [PMID 19320972, 24386269]; copper(II) sulfate [PMID 19549813]; dexamethasone [PMID 28628672].
PRDM2 is affected by dorsomorphin [PMID 27188386]; doxorubicin [PMID 29803840]; fonofos [PMID 22847954]; fulvestrant [PMID 31601247]; indometacin [PMID 28628672]; methotrexate [PMID 24449571]; nitric oxide [PMID 23546878]; ozone [PMID 32699268, 32845096, 35430440]; paracetamol [PMID 21420995, 29067470, 33387578]; parathion [PMID 22847954]; silicon dioxide [PMID 25351596]; sodium arsenite [PMID 21925251, 29319823]; succimer [PMID 26378955]; tamibarotene [PMID 15498508]; terbufos [PMID 22847954]; thimerosal [PMID 27188386]; trichostatin A [PMID 26272509, 27188386]; urethane [PMID 28818685]; valproic acid [PMID 23179753]; volatile organic compound [PMID 32699268]; vorinostat [PMID 27188386].
PRDM2 is in a complex with AR; ESR1; RORA.